Reaction: PMF (MNXM01) [side 1] + Isolecyl-Glutaminyl-Glutamate (MNXM744757) [side 1] = PMF (MNXM01) [side 2] + Isolecyl-Glutaminyl-Glutamate (MNXM744757) [side 2]
Mass and charge balanced. Transport between compartments.
Compounds:
- PMF (MNXM01; mnx:PMF), H, charge 1, SMILES [H+]
- Isolecyl-Glutaminyl-Glutamate (MNXM744757; biggM:ileglnglu), C16H27N4O7, charge -1, SMILES CCC(C)[C@@H](N)C(=O)N[C@@H](CCC(N)=O)C(=O)N[C@H](CCC(=O)[O-])C(=O)O

The same reaction in each source database:
- BiGG: H+ [cytosol] + Isolecyl-Glutaminyl-Glutamate [cytosol] = H+ [extracellular] + Isolecyl-Glutaminyl-Glutamate [extracellular]
- VMH: h [extracellular] + Isolecyl-Glutaminyl-Glutamate [extracellular] => h [cytosol] + Isolecyl-Glutaminyl-Glutamate [cytosol]

Names: Transport of IleGlnGlu, Extracellular

Source identifiers: BiGG ILEGLNGLUt, VMH ILEGLNGLUt
MetaNetX MNXR158989
